Reaction: S-adenosyl-L-homocysteine + rRNA containing N6-methyladenine = S-adenosyl-L-methionine + rRNA
Not balanced or not checked.
Compounds:
- S-adenosyl-L-homocysteine (MNXM1102167; chebi:57856), C14H20N6O5S, charge 0, SMILES NC1=NC=NC2=C1N=CN2[C@@H]1O[C@H](CSCC[C@H]([NH3+])C(=O)[O-])[C@@H](O)[C@H]1O
- rRNA containing N6-methyladenine (MNXM5920; keggC:C04154), C21H32N5O19P3*2, charge 0, SMILES [*][C@@H]1O[C@H](COP(=O)(O)O[C@H]2[C@@H](O)[C@H](N3C=NC4=C(NC)N=CN=C43)O[C@@H]2COP(=O)(O)O[C@H]2[C@@H](O)[C@H]([*])O[C@@H]2COP(=O)(O)O)[C@@H](O)[C@H]1O
- S-adenosyl-L-methionine (MNXM1363767; chebi:59789), C15H23N6O5S, charge 1, SMILES C[S+](CC[C@H]([NH3+])C(=O)[O-])C[C@H]1O[C@@H](N2C=NC3=C2N=CN=C3N)[C@H](O)[C@@H]1O
- rRNA (MNXM95734; keggC:C00240), C15H25O16P2*3, charge 0, SMILES [*][C@@H]1O[C@H](COP(=O)(O)O[C@H]2[C@@H](O)[C@H]([*])O[C@@H]2COP(=O)(O)O[C@H]2[C@@H](O)[C@H]([*])O[C@@H]2CO)[C@@H](O)[C@H]1O

The same reaction in each source database:
- ModelSEED: S-Adenosyl-L-methionine + rRNA = S-Adenosyl-homocysteine + rRNA containing N6-methyladenine

Names: S-adenosyl-L-methionine:rRNA (adenine-N6-)-methyltransferase; R07232; 23S rRNA (adenine(1618)-N(6))-methyltransferase
EC numbers: 2.1.1.181 (23S rRNA (adenine(1618)-N(6))-methyltransferase)
Source identifiers: ModelSEED rxn07212
MetaNetX MNXR197319
